Annexin A4 (gene ANXA4, UniProt P09525, HMDBP07453, locus 2p13); also called 35-beta calcimedin, Annexin IV, Annexin-4, Carbohydrate-binding protein p33/p41, Chromobindin-4, Endonexin I, Lipocortin IV, P32.5, PAP-II, PP4-X, Placental anticoagulant protein II, Protein II

Organism: Homo sapiens
General function: Involved in calcium ion binding
Specific function: Calcium/phospholipid-binding protein which promotes membrane fusion and is involved in exocytosis
Domains: Annexin (PF00191)

Associated metabolites
Calcium

Gene Ontology
Function: ion binding; cation binding; metal ion binding; binding; calcium ion binding; lipid binding; phospholipid binding; calcium-dependent phospholipid binding

References
PMID 15815621, PMID 15489334, PMID 19608861, PMID 19534553, PMID 2975506, PMID 2974032, PMID 2970257, PMID 1346776, PMID 9084877, PMID 2254922